Pathway: bacteriochlorophyll biosynthesis (light-independent)
Organism: Roseiflexus sp. (strain RS-1)

Class: Porphyrin-containing compound metabolism

Member: Light-independent protochlorophyllide reductase subunit B, gene bchB (RoseRS_1909), UniProt A5UUJ5, EC 1.3.7.7
  chlorophyllide a + oxidized 2[4Fe-4S]-[ferredoxin] + 2 ADP + 2 phosphate = protochlorophyllide a + reduced 2[4Fe-4S]-[ferredoxin] + 2 ATP + 2 H2O [RHEA:28202]
  Cofactors: [4Fe-4S] cluster
  Evidence for the pathway: by sequence model
Member: Light-independent protochlorophyllide reductase iron-sulfur ATP-binding protein, gene bchL (RoseRS_1908), UniProt A5UUJ4, EC 1.3.7.7
  chlorophyllide a + oxidized 2[4Fe-4S]-[ferredoxin] + 2 ADP + 2 phosphate = protochlorophyllide a + reduced 2[4Fe-4S]-[ferredoxin] + 2 ATP + 2 H2O [RHEA:28202]
  Cofactors: [4Fe-4S] cluster
  Evidence for the pathway: by sequence model
Member: Light-independent protochlorophyllide reductase subunit N, gene bchN (RoseRS_1910), UniProt A5UUJ6, EC 1.3.7.7
  chlorophyllide a + oxidized 2[4Fe-4S]-[ferredoxin] + 2 ADP + 2 phosphate = protochlorophyllide a + reduced 2[4Fe-4S]-[ferredoxin] + 2 ATP + 2 H2O [RHEA:28202]
  Cofactors: [4Fe-4S] cluster
  Function: Component of the dark-operative protochlorophyllide reductase (DPOR) that uses Mg-ATP and reduced ferredoxin to reduce ring D of protochlorophyllide (Pchlide) to form chlorophyllide a (Chlide). This reaction is light-independent. The NB-protein (BchN-BchB) is the catalytic component of the complex.
  Evidence for the pathway: by sequence model
